Ortholog: phosphatidylinositol dimannoside acyltransferase
KEGG ortholog K22311
Symbol: ptfP1
EC: 2.3.1.265

Reactions catalysed:
Acyl-CoA + 2,6-Di-O-alpha-D-mannosyl-1-phosphatidyl-1D-myo-inositol <=> CoA + 2-O-(6-O-Acyl-alpha-D-mannosyl)-6-O-alpha-D-mannosyl-1-phosphatidyl-1D-myo-inositol (R11781)
Acyl-CoA + 2-O-(alpha-D-Mannosyl)-1-phosphatidyl-1D-myo-inositol <=> CoA + 2-O-(6-O-Acyl-alpha-D-mannosyl)-1-phosphatidyl-1D-myo-inositol (R11782)
Acyl-CoA + Phosphatidyl-myo-inositol monomannoside <=> CoA + Triacylated phosphatidyl-myo-inositol monomannoside (R12039)
Acyl-CoA + Phosphatidyl-myo-inositol dimannoside <=> CoA + Triacylated phosphatidyl-myo-inositol dimannoside (R12042)

Pathways:
Lipoarabinomannan (LAM) biosynthesis (map00571)
Metabolic pathways (map01100)

Functional classification:
Enzymes > 2. Transferases > 2.3  Acyltransferases > 2.3.1  Transferring groups other than aminoacyl groups > 2.3.1.265  phosphatidylinositol dimannoside acyltransferase

Genes in model organisms:
Mycobacterium tuberculosis H37Rv: Rv2611c

Cross-references:
COG: COG1560

References:
Svetlikova Z et al. Purification and characterization of the acyltransferase involved in biosynthesis of the major mycobacterial cell envelope glycolipid--monoacylated phosphatidylinositol dimannoside. Protein Expr Purif 100:33-9 (2014) PMID:24810911
